Pathway figure: IFN production pathway and different ways that the virus disrupts this pathway
Paper: An update on enterovirus 71 infection and interferon type I response. Mojtaba Rasti, et al. Rev Med Virol. 2019 Jan;29(1):e2016. PMC7169063, F1
Candidate Homo sapiens genes, from OCR of the figure and alias matching: MYD88, IRAK4, TRAF6, IRAK1, TRAF3, TBK1, IRF3, IRF7

Caption: IFN production pathway and different ways that the virus disrupts this pathway. Downregulation: long line with a small line at the end; scissor shape: cleavage by protease; IF production pathway activation was indicated in two ways. Left: Activation of pathway was indicated when ssRNA or dsRNA are in the cytoplasm, in which case two adaptors (RIG1 and MDA5) recognize them, resulting in activation of IPS1 (MAVS, VISA, or cardif). IPS activates two other adaptors (IKK and TBK1) leading to phosphorylation of IRF3 and IRF7. Translocation of these adaptors to the nucleus causes ISRE promoter activation and IFN production. 2A protease has inhibitory effects in this pathway with cleavage of MDA5 and IPS1, but 3C protease downregulates RIG1 through interaction. Right: Activation of pathway is observed when ssRNA or dsRNA are in the endosome. In this situation, TLR3 and TLR7/8 are responsible for RNA recognition, resulting in the activation of two adaptors (TRIF and MYD88). TRIF activates other adaptors such as TRAF3, IKK, and TBK1 giving rise to the activation of IRF7 and IRF3, where translocation of these proteins to the nucleus causes IFN production. MYD88 also activates some other adaptors including IRAK1, IRAK4, and TRAF6 leading to phosphorylation and activation of IRF7 and translocation to the nucleus. As can be seen, 3C protease affects this pathway by cleaving IRF7 and preventing its translocation to the nucleus
